A KEGG ortholog group

Functional classification:
KEGG Orthology (KO) > Brite Hierarchies > Viral protein families > Viral proteins
KEGG Orthology (KO) > Brite Hierarchies > Viral protein families > Viral fusion proteins
Viral proteins > -ssRNA viruses > Influenza virus
Viral fusion proteins > Class I fusion proteins > Orthomyxoviridae

The ortholog described above: Influenza B virus hemagglutinin
KEGG ortholog K25502
Symbol: HA

References:
Krystal M et al. Sequential mutations in hemagglutinins of influenza B virus isolates: definition of antigenic domains. Proc Natl Acad Sci U S A 80:4527-31 (1983) PMID:6192436
